Glucose (part 13 of 16)
Mus musculus, Comparative Toxicogenomics Database, MeSH D005947

- Glucose affects cellular calcium ion homeostasis, in Insulin-Secreting Cells, Cell Line, Intracellular Space (PMID 31054273)
- [Glucose affects cellular calcium ion homeostasis] which results in increased abundance of Calcium, in Insulin-Secreting Cells, Cell Line, Intracellular Space (PMID 31054273)
- O-1602 compound promotes the reaction [[Glucose affects cellular calcium ion homeostasis] which results in increased abundance of Calcium], in Insulin-Secreting Cells, Cell Line, Intracellular Space (PMID 31054273)
- xestospongin C inhibits the reaction [4-(3-3,4-p-menthadien-(1,8)-yl)olivetol promotes the reaction [[Glucose affects cellular calcium ion homeostasis] which results in increased abundance of Calcium]], in Insulin-Secreting Cells, Cell Line, Intracellular Space (PMID 31054273)
- xestospongin C inhibits the reaction [O-1602 compound promotes the reaction [[Glucose affects cellular calcium ion homeostasis] which results in increased abundance of Calcium]], in Insulin-Secreting Cells, Cell Line, Intracellular Space (PMID 31054273)
- Y 27632 inhibits the reaction [4-(3-3,4-p-menthadien-(1,8)-yl)olivetol promotes the reaction [[Glucose affects cellular calcium ion homeostasis] which results in increased abundance of Calcium]], in Insulin-Secreting Cells, Cell Line, Intracellular Space (PMID 31054273)
- Y 27632 inhibits the reaction [O-1602 compound promotes the reaction [[Glucose affects cellular calcium ion homeostasis] which results in increased abundance of Calcium]], in Insulin-Secreting Cells, Cell Line, Intracellular Space (PMID 31054273)
- 2-(1,3-benzodioxol-5-yl)-N-(5-methyl-4-(1-(2-methylbenzoyl)-2,3-dihydroindol-5-yl)-1,3-thiazol-2-yl)acetamide inhibits the reaction [Isoflurane inhibits the reaction [[Glucose deficiency co-treated with Oxygen deficiency] results in decreased cellular metabolic process]], in Cerebral Cortex, Neurons, Cells, Cultured, Extracellular Fluid (PMID 33508982)
- 2-(1,3-benzodioxol-5-yl)-N-(5-methyl-4-(1-(2-methylbenzoyl)-2,3-dihydroindol-5-yl)-1,3-thiazol-2-yl)acetamide promotes the reaction [[Glucose deficiency co-treated with Oxygen deficiency] results in decreased cellular metabolic process], in Cerebral Cortex, Neurons, Cells, Cultured, Extracellular Fluid (PMID 33508982)
- 2-(4-morpholinyl)-8-phenyl-4H-1-benzopyran-4-one inhibits the reaction [SMARCA4A protein inhibits the reaction [Glucose results in decreased cellular metabolic process]], in Podocytes, Cell Line, Transformed (PMID 33270355)
- 4-benzyl-2-methyl-1,2,4-thiadiazolidine-3,5-dione inhibits the reaction [gastrodin inhibits the reaction [Glucose results in decreased cellular metabolic process]], in Myocytes, Cardiac, Cell Line (PMID 33764184)
- 8-dibenzothiophen-4-yl-2-morpholin-4-yl-chromen-4-one promotes the reaction [Glucose promotes the reaction [Bupivacaine results in decreased cellular metabolic process]], in Ganglia, Spinal, Neurons, Cells, Cultured (PMID 31672611)
- bafilomycin A1 inhibits the reaction [HU 308 inhibits the reaction [Glucose results in decreased cellular metabolic process]], in Heart Ventricles, Myocytes, Cardiac, Cells, Cultured (PMID 30459625)
- Calcitriol inhibits the reaction [Glucose results in decreased cellular metabolic process], in Skull, Osteoblasts, Cells, Cultured (PMID 33450223)
- dorsomorphin inhibits the reaction [HU 308 inhibits the reaction [Glucose results in decreased cellular metabolic process]], in Heart Ventricles, Myocytes, Cardiac, Cells, Cultured (PMID 30459625)
- FOXO1 protein inhibits the reaction [Calcitriol inhibits the reaction [Glucose results in decreased cellular metabolic process]], in Skull, Osteoblasts, Cells, Cultured (PMID 33450223)
- gastrodin inhibits the reaction [Glucose results in decreased cellular metabolic process], in Myocytes, Cardiac, Cell Line (PMID 33764184)
- [Glucose deficiency co-treated with Oxygen deficiency] results in decreased cellular metabolic process, in Neurons, Cell Line, Tumor (PMID 33759271)
- [Glucose deficiency co-treated with Oxygen deficiency] results in decreased cellular metabolic process, in Cerebral Cortex, Neurons, Cells, Cultured, Extracellular Fluid (PMID 33508982)
- Glucose promotes the reaction [Bupivacaine results in decreased cellular metabolic process], in Ganglia, Spinal, Neurons, Cells, Cultured (PMID 31672611)
- Glucose results in decreased cellular metabolic process, in Heart Ventricles, Myocytes, Cardiac, Cells, Cultured (PMID 30459625)
- Glucose results in decreased cellular metabolic process, in Podocytes, Cell Line, Transformed (PMID 33270355)
- Glucose results in decreased cellular metabolic process, in Skull, Osteoblasts, Cells, Cultured (PMID 33450223)
- Glucose results in decreased cellular metabolic process, in Myocytes, Cardiac, Cell Line (PMID 33764184)
- [Glucose results in increased susceptibility to Bupivacaine] which results in decreased cellular metabolic process, in Ganglia, Spinal, Neurons, Cells, Cultured (PMID 31672611)
- HIF1A protein affects the reaction [[Glucose deficiency co-treated with Oxygen deficiency] results in decreased cellular metabolic process], in Neurons, Cell Line, Tumor (PMID 33759271)
- HIF1A protein affects the reaction [MIR186 mRNA affects the reaction [[Glucose deficiency co-treated with Oxygen deficiency] results in decreased cellular metabolic process]], in Neurons, Cell Line, Tumor (PMID 33759271)
- HU 308 inhibits the reaction [Glucose results in decreased cellular metabolic process], in Heart Ventricles, Myocytes, Cardiac, Cells, Cultured (PMID 30459625)
- Isoflurane inhibits the reaction [2-(1,3-benzodioxol-5-yl)-N-(5-methyl-4-(1-(2-methylbenzoyl)-2,3-dihydroindol-5-yl)-1,3-thiazol-2-yl)acetamide promotes the reaction [[Glucose deficiency co-treated with Oxygen deficiency] results in decreased cellular metabolic process]], in Cerebral Cortex, Neurons, Cells, Cultured, Extracellular Fluid (PMID 33508982)
- Isoflurane inhibits the reaction [[Glucose deficiency co-treated with Oxygen deficiency] results in decreased cellular metabolic process], in Cerebral Cortex, Neurons, Cells, Cultured, Extracellular Fluid (PMID 33508982)
- MIR186 mRNA affects the reaction [[Glucose deficiency co-treated with Oxygen deficiency] results in decreased cellular metabolic process], in Neurons, Cell Line, Tumor (PMID 33759271)
- MIR186 mRNA inhibits the reaction [[Glucose deficiency co-treated with Oxygen deficiency] results in decreased cellular metabolic process], in Neurons, Cell Line, Tumor (PMID 33759271)
- NFE2L2 protein affects the reaction [gastrodin inhibits the reaction [Glucose results in decreased cellular metabolic process]], in Myocytes, Cardiac, Cell Line (PMID 33764184)
- NFE2L2 protein affects the reaction [SMARCA4A protein inhibits the reaction [Glucose results in decreased cellular metabolic process]], in Podocytes, Cell Line, Transformed (PMID 33270355)
- Sirolimus inhibits the reaction [Calcitriol inhibits the reaction [Glucose results in decreased cellular metabolic process]], in Skull, Osteoblasts, Cells, Cultured (PMID 33450223)
- SMARCA4A protein inhibits the reaction [Glucose results in decreased cellular metabolic process], in Podocytes, Cell Line, Transformed (PMID 33270355)
- Carbonyl Cyanide p-Trifluoromethoxyphenylhydrazone inhibits the reaction [Oligomycins inhibits the reaction [[Veratridine co-treated with Glucose] results in increased cellular respiration]], in Brain, Synaptosomes, Mitochondria (PMID 27545309)
- [Glucose deficiency co-treated with Oxygen deficiency] results in decreased cellular respiration, in Cerebral Cortex, Neurons, Cells, Cultured (PMID 26363153)
- Oligomycins inhibits the reaction [[Veratridine co-treated with Glucose] results in increased cellular respiration], in Brain, Synaptosomes, Mitochondria (PMID 27545309)
- [Quercetin co-treated with Catechin] affects the reaction [[Glucose deficiency co-treated with Oxygen deficiency] results in decreased cellular respiration], in Cerebral Cortex, Neurons, Cells, Cultured (PMID 26363153)
- [Rotenone co-treated with Antimycin A] inhibits the reaction [Carbonyl Cyanide p-Trifluoromethoxyphenylhydrazone inhibits the reaction [Oligomycins inhibits the reaction [[Veratridine co-treated with Glucose] results in increased cellular respiration]]], in Brain, Synaptosomes, Mitochondria (PMID 27545309)
- [Veratridine co-treated with Glucose] results in increased cellular respiration, in Brain, Synaptosomes, Mitochondria (PMID 27545309)
- 8-dibenzothiophen-4-yl-2-morpholin-4-yl-chromen-4-one promotes the reaction [Glucose promotes the reaction [Bupivacaine results in increased cellular response to DNA damage stimulus]], in Ganglia, Spinal, Neurons, Cells, Cultured, Cell Nucleus (PMID 31672611)
- Glucose promotes the reaction [Bupivacaine results in increased cellular response to DNA damage stimulus], in Ganglia, Spinal, Neurons, Cells, Cultured, Cell Nucleus (PMID 31672611)
- Glucose results in increased cellular response to DNA damage stimulus, in Ganglia, Spinal, Neurons, Cells, Cultured, Cell Nucleus (PMID 31672611)
- [Glucose results in increased susceptibility to Bupivacaine] which results in increased cellular response to DNA damage stimulus, in Ganglia, Spinal, Neurons, Cells, Cultured (PMID 31672611)
- [Oxygen deficiency co-treated with Glucose deficiency] results in increased cellular response to DNA damage stimulus, in Neurons, Cell Line, Tumor (PMID 25238743)
- [Water co-treated with Salts co-treated with Glucose] results in increased cellular response to starvation, in Embryo, Mammalian, Fibroblasts (PMID 26483381)
- [[Water co-treated with Salts co-treated with Glucose] results in increased cellular response to starvation] which results in increased expression of and results in increased degradation of MAP1LC3B protein, in Embryo, Mammalian, Fibroblasts (PMID 26483381)
- [[Water co-treated with Salts co-treated with Glucose] results in increased cellular response to starvation] which results in increased expression of and results in increased degradation of SQSTM1 protein, in Embryo, Mammalian, Fibroblasts (PMID 26483381)
- [[Water co-treated with Salts co-treated with Glucose] results in increased cellular response to starvation] which results in increased positive regulation of autophagosome assembly, in Embryo, Mammalian, Fibroblasts, Autophagosomes (PMID 26483381)
- [[Water co-treated with Salts co-treated with Glucose] results in increased cellular response to starvation] which results in increased positive regulation of lysosomal protein catabolic process, in Embryo, Mammalian, Fibroblasts, Lysosomes (PMID 26483381)
- [[[Water co-treated with Salts co-treated with Glucose] results in increased cellular response to starvation] which results in increased positive regulation of lysosomal protein catabolic process] which results in increased degradation of MAP1LC3B protein, in Embryo, Mammalian, Fibroblasts, Lysosomes (PMID 26483381)
- [[[Water co-treated with Salts co-treated with Glucose] results in increased cellular response to starvation] which results in increased positive regulation of lysosomal protein catabolic process] which results in increased degradation of SQSTM1 protein, in Embryo, Mammalian, Fibroblasts, Lysosomes (PMID 26483381)
- [[Water co-treated with Salts co-treated with Glucose] results in increased cellular response to starvation] which results in increased positive regulation of protein polymerization, in Embryo, Mammalian, Fibroblasts, Inclusion Bodies (PMID 26483381)
- [[[Water co-treated with Salts co-treated with Glucose] results in increased cellular response to starvation] which results in increased positive regulation of protein polymerization] which affects the localization of SQSTM1 protein, in Embryo, Mammalian, Fibroblasts, Inclusion Bodies (PMID 26483381)
- [[Water co-treated with Salts co-treated with Glucose] results in increased cellular response to starvation] which results in increased positive regulation of protein targeting to vacuole involved in autophagy, in Embryo, Mammalian, Fibroblasts, Autophagosomes (PMID 26483381)
- [[[Water co-treated with Salts co-treated with Glucose] results in increased cellular response to starvation] which results in increased positive regulation of protein targeting to vacuole involved in autophagy] which affects the localization of MAP1LC3B protein, in Embryo, Mammalian, Fibroblasts, Autophagosomes (PMID 26483381)
- [[[Water co-treated with Salts co-treated with Glucose] results in increased cellular response to starvation] which results in increased positive regulation of protein targeting to vacuole involved in autophagy] which affects the localization of SQSTM1 protein, in Embryo, Mammalian, Fibroblasts, Autophagosomes (PMID 26483381)
- [bisphenol AF affects cellular response to xenobiotic stimulus] which results in decreased abundance of Glucose, in Liver (PMID 30145421)
- [bisphenol S affects cellular response to xenobiotic stimulus] which results in decreased abundance of Glucose, in Liver (PMID 30145421)
- Glucose results in increased cellular senescence, in Kidney (PMID 38483099)
- [Glucose co-treated with Fatty Acids, Nonesterified] affects cholesterol metabolic process, in Hepatocytes, Cell Line, Transformed (PMID 39059604)
- [[Glucose co-treated with Fatty Acids, Nonesterified] affects cholesterol metabolic process] which results in increased abundance of Cholesterol, in Hepatocytes, Cell Line, Transformed (PMID 39059604)
- jujuboside A inhibits the reaction [[[Glucose co-treated with Fatty Acids, Nonesterified] affects cholesterol metabolic process] which results in increased abundance of Cholesterol], in Hepatocytes, Cell Line, Transformed (PMID 39059604)
- [INS protein co-treated with Glucose] affects chromatin remodeling, in 3T3-L1 Cells (PMID 22634610)
- [lard co-treated with Cholesterol, Dietary co-treated with Dietary Sucrose co-treated with Fructose co-treated with Glucose] affects creatinine metabolic process, in Serum (PMID 37567420)
- [[lard co-treated with Cholesterol, Dietary co-treated with Dietary Sucrose co-treated with Fructose co-treated with Glucose] affects creatinine metabolic process] which results in increased abundance of Creatinine, in Serum (PMID 37567420)
- 2-(1,3-benzodioxol-5-yl)-N-(5-methyl-4-(1-(2-methylbenzoyl)-2,3-dihydroindol-5-yl)-1,3-thiazol-2-yl)acetamide inhibits the reaction [Isoflurane inhibits the reaction [[[Glucose deficiency co-treated with Oxygen deficiency] results in increased detection of oxidative stress] which results in decreased abundance of Glutathione]], in Cerebral Cortex, Neurons, Cells, Cultured (PMID 33508982)
- 2-(1,3-benzodioxol-5-yl)-N-(5-methyl-4-(1-(2-methylbenzoyl)-2,3-dihydroindol-5-yl)-1,3-thiazol-2-yl)acetamide inhibits the reaction [Isoflurane inhibits the reaction [[[Glucose deficiency co-treated with Oxygen deficiency] results in increased detection of oxidative stress] which results in increased abundance of Malondialdehyde]], in Cerebral Cortex, Neurons, Cells, Cultured (PMID 33508982)
- 2-(1,3-benzodioxol-5-yl)-N-(5-methyl-4-(1-(2-methylbenzoyl)-2,3-dihydroindol-5-yl)-1,3-thiazol-2-yl)acetamide inhibits the reaction [Isoflurane inhibits the reaction [[[Glucose deficiency co-treated with Oxygen deficiency] results in increased detection of oxidative stress] which results in increased abundance of Reactive Oxygen Species]], in Cerebral Cortex, Neurons, Cells, Cultured (PMID 33508982)
- 2-(1,3-benzodioxol-5-yl)-N-(5-methyl-4-(1-(2-methylbenzoyl)-2,3-dihydroindol-5-yl)-1,3-thiazol-2-yl)acetamide promotes the reaction [[[Glucose deficiency co-treated with Oxygen deficiency] results in increased detection of oxidative stress] which results in decreased abundance of Glutathione], in Cerebral Cortex, Neurons, Cells, Cultured (PMID 33508982)
- 2-(1,3-benzodioxol-5-yl)-N-(5-methyl-4-(1-(2-methylbenzoyl)-2,3-dihydroindol-5-yl)-1,3-thiazol-2-yl)acetamide promotes the reaction [[[Glucose deficiency co-treated with Oxygen deficiency] results in increased detection of oxidative stress] which results in increased abundance of Malondialdehyde], in Cerebral Cortex, Neurons, Cells, Cultured (PMID 33508982)
- 2-(1,3-benzodioxol-5-yl)-N-(5-methyl-4-(1-(2-methylbenzoyl)-2,3-dihydroindol-5-yl)-1,3-thiazol-2-yl)acetamide promotes the reaction [[[Glucose deficiency co-treated with Oxygen deficiency] results in increased detection of oxidative stress] which results in increased abundance of Reactive Oxygen Species], in Cerebral Cortex, Neurons, Cells, Cultured (PMID 33508982)
- 4-benzyl-2-methyl-1,2,4-thiadiazolidine-3,5-dione inhibits the reaction [gastrodin inhibits the reaction [[Glucose results in increased detection of oxidative stress] which results in decreased activity of CAT protein]], in Myocytes, Cardiac, Cell Line (PMID 33764184)
- 4-benzyl-2-methyl-1,2,4-thiadiazolidine-3,5-dione inhibits the reaction [gastrodin inhibits the reaction [[Glucose results in increased detection of oxidative stress] which results in decreased superoxide dismutase activity]], in Myocytes, Cardiac, Cell Line (PMID 33764184)
- 4-benzyl-2-methyl-1,2,4-thiadiazolidine-3,5-dione inhibits the reaction [[Glucose results in increased detection of oxidative stress] which results in decreased abundance of Glutathione], in Myocytes, Cardiac, Cell Line (PMID 33764184)
- diphenyleneiodonium inhibits the reaction [Glucose promotes the reaction [[Particulate Matter results in increased detection of oxidative stress] which results in increased abundance of Reactive Oxygen Species]], in Macrophages, Cell Line, Transformed (PMID 37919797)
- gastrodin inhibits the reaction [Glucose results in increased detection of oxidative stress], in Myocytes, Cardiac, Cell Line (PMID 33764184)
- gastrodin inhibits the reaction [[Glucose results in increased detection of oxidative stress] which results in decreased abundance of Glutathione], in Myocytes, Cardiac, Cell Line (PMID 33764184)
- gastrodin inhibits the reaction [[Glucose results in increased detection of oxidative stress] which results in decreased activity of CAT protein], in Myocytes, Cardiac, Cell Line (PMID 33764184)
- gastrodin inhibits the reaction [[Glucose results in increased detection of oxidative stress] which results in decreased superoxide dismutase activity], in Myocytes, Cardiac, Cell Line (PMID 33764184)
- gastrodin inhibits the reaction [[Glucose results in increased detection of oxidative stress] which results in increased abundance of Reactive Oxygen Species], in Myocytes, Cardiac, Cell Line (PMID 33764184)
- [Glucose deficiency co-treated with Oxygen deficiency] results in increased detection of oxidative stress, in Cerebral Cortex, Neurons, Cells, Cultured (PMID 33508982)
- [[Glucose deficiency co-treated with Oxygen deficiency] results in increased detection of oxidative stress] which results in decreased abundance of Glutathione, in Cerebral Cortex, Neurons, Cells, Cultured (PMID 33508982)
- [[Glucose deficiency co-treated with Oxygen deficiency] results in increased detection of oxidative stress] which results in increased abundance of Malondialdehyde, in Cerebral Cortex, Neurons, Cells, Cultured (PMID 33508982)
- [[Glucose deficiency co-treated with Oxygen deficiency] results in increased detection of oxidative stress] which results in increased abundance of Reactive Oxygen Species, in Cerebral Cortex, Neurons, Cells, Cultured (PMID 33508982)
- Glucose promotes the reaction [[Particulate Matter results in increased detection of oxidative stress] which results in increased abundance of Reactive Oxygen Species], in Macrophages, Cell Line, Transformed (PMID 37919797)
- Glucose results in increased detection of oxidative stress, in Myocytes, Cardiac, Cell Line (PMID 33764184)
- [Glucose results in increased detection of oxidative stress] which results in decreased abundance of Glutathione, in Myocytes, Cardiac, Cell Line (PMID 33764184)
- [Glucose results in increased detection of oxidative stress] which results in decreased activity of CAT protein, in Myocytes, Cardiac, Cell Line (PMID 33764184)
- [Glucose results in increased detection of oxidative stress] which results in decreased superoxide dismutase activity, in Myocytes, Cardiac, Cell Line (PMID 33764184)
- [Glucose results in increased detection of oxidative stress] which results in increased abundance of Reactive Oxygen Species, in Myocytes, Cardiac, Cell Line (PMID 33764184)
- Isoflurane inhibits the reaction [2-(1,3-benzodioxol-5-yl)-N-(5-methyl-4-(1-(2-methylbenzoyl)-2,3-dihydroindol-5-yl)-1,3-thiazol-2-yl)acetamide promotes the reaction [[[Glucose deficiency co-treated with Oxygen deficiency] results in increased detection of oxidative stress] which results in decreased abundance of Glutathione]], in Cerebral Cortex, Neurons, Cells, Cultured (PMID 33508982)
- Isoflurane inhibits the reaction [2-(1,3-benzodioxol-5-yl)-N-(5-methyl-4-(1-(2-methylbenzoyl)-2,3-dihydroindol-5-yl)-1,3-thiazol-2-yl)acetamide promotes the reaction [[[Glucose deficiency co-treated with Oxygen deficiency] results in increased detection of oxidative stress] which results in increased abundance of Malondialdehyde]], in Cerebral Cortex, Neurons, Cells, Cultured (PMID 33508982)
- Isoflurane inhibits the reaction [2-(1,3-benzodioxol-5-yl)-N-(5-methyl-4-(1-(2-methylbenzoyl)-2,3-dihydroindol-5-yl)-1,3-thiazol-2-yl)acetamide promotes the reaction [[[Glucose deficiency co-treated with Oxygen deficiency] results in increased detection of oxidative stress] which results in increased abundance of Reactive Oxygen Species]], in Cerebral Cortex, Neurons, Cells, Cultured (PMID 33508982)
- Isoflurane inhibits the reaction [[[Glucose deficiency co-treated with Oxygen deficiency] results in increased detection of oxidative stress] which results in decreased abundance of Glutathione], in Cerebral Cortex, Neurons, Cells, Cultured (PMID 33508982)
- Isoflurane inhibits the reaction [[[Glucose deficiency co-treated with Oxygen deficiency] results in increased detection of oxidative stress] which results in increased abundance of Malondialdehyde], in Cerebral Cortex, Neurons, Cells, Cultured (PMID 33508982)
- Isoflurane inhibits the reaction [[[Glucose deficiency co-treated with Oxygen deficiency] results in increased detection of oxidative stress] which results in increased abundance of Reactive Oxygen Species], in Cerebral Cortex, Neurons, Cells, Cultured (PMID 33508982)
- NFE2L2 protein affects the reaction [gastrodin inhibits the reaction [[Glucose results in increased detection of oxidative stress] which results in decreased abundance of Glutathione]], in Myocytes, Cardiac, Cell Line (PMID 33764184)
- NFE2L2 protein affects the reaction [gastrodin inhibits the reaction [[Glucose results in increased detection of oxidative stress] which results in decreased activity of CAT protein]], in Myocytes, Cardiac, Cell Line (PMID 33764184)
- NFE2L2 protein affects the reaction [gastrodin inhibits the reaction [[Glucose results in increased detection of oxidative stress] which results in decreased superoxide dismutase activity]], in Myocytes, Cardiac, Cell Line (PMID 33764184)
- NFE2L2 protein affects the reaction [gastrodin inhibits the reaction [[Glucose results in increased detection of oxidative stress] which results in increased abundance of Reactive Oxygen Species]], in Myocytes, Cardiac, Cell Line (PMID 33764184)
- [Acrolein results in increased ferroptosis] inhibits the reaction [Glucose results in increased secretion of INS1 protein], in Insulin-Secreting Cells, Cell Line (PMID 34813903)
- Glucose affects glucagon secretion, in Pancreas, Cell Line, Tumor (PMID 36613676)
- [Glucose affects glucagon secretion] which results in decreased secretion of Glucagon, in Pancreas, Cell Line, Tumor (PMID 36613676)
- [Glucose co-treated with bisphenol A] results in decreased glucagon secretion, in Pancreas, Glucagon-Secreting Cells, Cell Line, Tumor (PMID 36674557)
- [Glucose co-treated with bisphenol F] results in decreased glucagon secretion, in Pancreas, Glucagon-Secreting Cells, Cell Line, Tumor (PMID 36674557)
- [Glucose co-treated with bisphenol S] results in decreased glucagon secretion, in Pancreas, Glucagon-Secreting Cells, Cell Line, Tumor (PMID 36674557)
- [Glucose co-treated with Cadmium Chloride] results in decreased glucagon secretion, in Pancreas, Glucagon-Secreting Cells, Cell Line, Tumor (PMID 36674557)
- [Glucose co-treated with Dichlorodiphenyl Dichloroethylene] affects glucagon secretion, in Pancreas, Glucagon-Secreting Cells, Cell Line, Tumor (PMID 36674557)
- [Glucose co-treated with Diethylhexyl Phthalate] results in decreased glucagon secretion, in Pancreas, Glucagon-Secreting Cells, Cell Line, Tumor (PMID 36674557)
- [Glucose co-treated with perfluorooctanoic acid] affects glucagon secretion, in Pancreas, Cell Line, Tumor (PMID 36613676)
- [[Glucose co-treated with perfluorooctanoic acid] affects glucagon secretion] which results in increased secretion of Glucagon, in Pancreas, Cell Line, Tumor (PMID 36613676)
- Glucose results in decreased glucagon secretion, in Pancreas, Glucagon-Secreting Cells, Cell Line, Tumor (PMID 36674557)
- [INS1 protein co-treated with Glucose] results in decreased glucagon secretion, in Pancreas, Glucagon-Secreting Cells, Cell Line, Tumor (PMID 36674557)
- [diosbulbin B affects gluconeogenesis] which results in decreased abundance of Glucose, in Blood (PMID 32148032)
- [diosbulbin B affects gluconeogenesis] which results in increased abundance of Glucose, in Liver (PMID 32148032)
- [Glucagon results in increased gluconeogenesis] which results in increased chemical synthesis of Glucose, in Hepatocytes (PMID 33844015)
- [perfluorooctane sulfonic acid promotes the reaction [[Glucagon results in increased gluconeogenesis] which results in increased chemical synthesis of Glucose]] which affects glucose homeostasis, in Hepatocytes (PMID 33844015)
- Ammonium Chloride inhibits the reaction [[Glucose co-treated with S 4048] results in increased glucose 6-phosphate metabolic process], in Liver, Hepatocytes, Cells, Cultured (PMID 31974165)
- Ammonium Chloride inhibits the reaction [[[Glucose co-treated with S 4048] results in increased glucose 6-phosphate metabolic process] which results in increased abundance of Glucose-6-Phosphate], in Liver, Hepatocytes, Cells, Cultured (PMID 31974165)
- [Glucose co-treated with S 4048] affects glucose 6-phosphate metabolic process, in Liver, Hepatocytes, Cells, Cultured (PMID 31974165)
- [[Glucose co-treated with S 4048] affects glucose 6-phosphate metabolic process] which results in increased abundance of Glucose-6-Phosphate, in Liver, Hepatocytes, Cells, Cultured (PMID 31974165)
- Glucose results in increased glucose 6-phosphate metabolic process, in Liver, Hepatocytes, Cells, Cultured (PMID 31974165)
- [Glucose results in increased glucose 6-phosphate metabolic process] which results in increased abundance of Glucose-6-Phosphate, in Liver, Hepatocytes, Cells, Cultured (PMID 31974165)
- Metformin inhibits the reaction [[Glucose co-treated with S 4048] results in increased glucose 6-phosphate metabolic process], in Liver, Hepatocytes, Cells, Cultured (PMID 31974165)
- Metformin inhibits the reaction [[[Glucose co-treated with S 4048] results in increased glucose 6-phosphate metabolic process] which results in increased abundance of Glucose-6-Phosphate], in Liver, Hepatocytes, Cells, Cultured (PMID 31974165)
- Metformin inhibits the reaction [Glucose results in increased glucose 6-phosphate metabolic process], in Liver, Hepatocytes, Cells, Cultured (PMID 31974165)
- Metformin inhibits the reaction [[Glucose results in increased glucose 6-phosphate metabolic process] which results in increased abundance of Glucose-6-Phosphate], in Liver, Hepatocytes, Cells, Cultured (PMID 31974165)
- [2,3,7,8-tetrachlorodibenzofuran results in decreased glucose homeostasis] which results in increased abundance of Glucose, in Liver (PMID 25768209)
- AHR protein promotes the reaction [[2,3,7,8-tetrachlorodibenzofuran results in decreased glucose homeostasis] which results in increased abundance of Glucose], in Liver (PMID 25768209)
- Atorvastatin inhibits the reaction [[Dietary Fats affects glucose homeostasis] which results in increased abundance of Glucose], in Blood (PMID 28554169)
- [Dietary Fats affects glucose homeostasis] which results in increased abundance of Glucose, in Blood (PMID 28554169, 35565866, 36375515)
- [Estrogens deficiency results in decreased glucose homeostasis] which results in increased abundance of Glucose, in Plasma (PMID 30453296)
- [Estrogens deficiency results in decreased glucose homeostasis] which results in increased abundance of Glucose, in Urine (PMID 30453296)
- Liraglutide inhibits the reaction [[Dietary Fats affects glucose homeostasis] which results in increased abundance of Glucose], in Blood (PMID 35565866)
- Metformin inhibits the reaction [[Dietary Fats affects glucose homeostasis] which results in increased abundance of Glucose], in Blood (PMID 36375515)
- neohesperidin inhibits the reaction [[Dietary Fats affects glucose homeostasis] which results in increased abundance of Glucose], in Blood (PMID 28554169)
- nuciferine inhibits the reaction [[Dietary Fats affects glucose homeostasis] which results in increased abundance of Glucose], in Blood (PMID 35565866)
- [1,1-dimethylbutyl-1-deoxy-Delta(9)-THC results in increased glucose import] which results in increased import of Glucose, in Hippocampus (PMID 26976670)
